iCstr1115FB23 (BioModels MODEL2304270002): Nucleotide metabolism
Organism: Corynebacterium striatum
66 reactions and 50 genes.

1. Adenylate kinase, EC 2.7.4.3
   AMP + ATP ⇌ 2 ADP  (default)
   Genes: I6I72_RS04695 [I6I72_04695]

2. Cytidylate kinase (CMP), EC 2.7.4.14, 2.7.4.25
   ATP + CMP ⇌ ADP + CDP  (default)
   Genes: panC [I6I72_10550] or cmk [I6I72_00020]

3. Nucleoside-diphosphate kinase (ATP:CDP), EC 2.7.4.6
   ATP + CDP ⇌ ADP + CTP  (default)
   Genes: ndk [I6I72_10595]

4. Nucleoside-triphosphatase (CTP), EC 3.6.1.15, 3.6.1.5
   CTP + H2O → CDP + H+ + Phosphate  (default)
   Genes: rph [I6I72_09910] or rsgA [I6I72_03380]

5. Ribonucleoside-diphosphate reductase (CDP), EC 1.17.4.1
   CDP + Reduced thioredoxin → DCDP + H2O + Oxidized thioredoxin  (default)
   Genes: trxA [I6I72_07300] or trxA [I6I72_08225] or nrdI [I6I72_09830] or nrdI [I6I72_10500] or (nrdE [I6I72_09835] and nrdF [I6I72_09845]) or (nrdE [I6I72_09835] and nrdF [I6I72_10490])

6. Cytidylate kinase (dCMP), EC 2.7.4.13, 2.7.4.14, 2.7.4.25
   ATP + DCMP ⇌ ADP + DCDP  (default)
   Genes: cmk [I6I72_00020]

7. Nucleoside-diphosphate kinase (ATP:dCDP), EC 2.7.4.6
   ATP + DCDP ⇌ ADP + DCTP  (default)
   Genes: ndk [I6I72_10595]

8. DCTP deaminase, EC 3.5.4.13
   DCTP + H2O + H+ → DUTP + Ammonium  (default)
   Genes: dcd [I6I72_08735]

9. DUTP diphosphatase, EC 3.6.1.-, 3.6.1.23, 3.6.1.9
   DUTP + H2O → DUMP + H+ + Diphosphate  (default)
   Genes: dut [I6I72_12900] or I6I72_RS02270 [I6I72_02270]

10. 5'-nucleotidase (dUMP), EC 3.1.3.5, 3.1.3.89
   DUMP + H2O → Deoxyuridine + Phosphate  (default)
   Genes: I6I72_RS07115 [I6I72_07115]

11. Thymidylate synthase, EC 2.1.1.45
   DUMP + 5,10-Methylenetetrahydrofolate → 7,8-Dihydrofolate + DTMP  (default)
   Genes: I6I72_RS02930 [I6I72_02930]

12. DTMP kinase, EC 2.7.4.12, 2.7.4.13, 2.7.4.9
   ATP + DTMP ⇌ ADP + DTDP  (default)
   Genes: I6I72_RS03430 [I6I72_03430]

13. Nucleoside-diphosphate kinase (ATP:dTDP), EC 2.7.4.6
   ATP + DTDP ⇌ ADP + DTTP  (default)
   Genes: ndk [I6I72_10595]

14. Nucleoside triphosphate pyrophosphorylase (dttp), EC 3.6.1.19, 3.6.1.9
   DTTP + H2O → DTMP + H+ + Diphosphate  (default)
   Genes: I6I72_RS02270 [I6I72_02270] or I6I72_RS04000 [I6I72_04000]

15. 5'-nucleotidase (dTMP), EC 3.1.3.35, 3.1.3.5, 3.1.3.89
   DTMP + H2O → Phosphate + Thymidine  (default)
   Genes: I6I72_RS07115 [I6I72_07115]

16. Thymidine kinase (ATP:thymidine), EC 2.7.1.145, 2.7.1.21
   ATP + Thymidine → ADP + DTMP + H+  (default)

17. Thymidine phosphorylase, EC 2.4.2.2, 2.4.2.4
   Phosphate + Thymidine ⇌ 2-Deoxy-D-ribose 1-phosphate + Thymine  (default)

18. Thymidylate synthase (FAD dependent), EC 2.1.1.148
   DUMP + H+ + 5,10-Methylenetetrahydrofolate + Nicotinamide adenine dinucleotide phosphate - reduced → DTMP + Nicotinamide adenine dinucleotide phosphate + 5,6,7,8-Tetrahydrofolate  (default)
   Genes: thyX [I6I72_12400]

19. Nucleoside-diphosphate kinase (ATP:dUDP), EC 2.7.4.6
   ATP + DUDP ⇌ ADP + DUTP  (default)
   Genes: ndk [I6I72_10595]

20. Nucleoside triphosphate pyrophosphorylase (dctp), EC 3.6.1.12, 3.6.1.65, 3.6.1.9
   DCTP + H2O → DCMP + H+ + Diphosphate  (default)
   Genes: I6I72_RS00935 [I6I72_00935] or I6I72_RS02270 [I6I72_02270]

21. Nucleoside triphosphate pyrophosphorylase (ctp), EC 3.6.1.65, 3.6.1.8, 3.6.1.9
   CTP + H2O → CMP + H+ + Diphosphate  (default)
   Genes: I6I72_RS00935 [I6I72_00935] or I6I72_RS02270 [I6I72_02270]

22. Ribonucleoside triphosphate reductase  CTP, EC 1.17.4.2
   CTP + Reduced thioredoxin → DCTP + H2O + Oxidized thioredoxin  (default)
   Genes: nrdI [I6I72_09830] or I6I72_RS04915 [I6I72_04915]

23. Deoxyguanylate kinase (dGMP:ATP), EC 2.7.4.12, 2.7.4.13, 2.7.4.8
   ATP + DGMP ⇌ ADP + DGDP  (default)
   Genes: gmk [I6I72_00815]

24. Nucleoside-diphosphate kinase (ATP:dGDP), EC 2.7.4.6
   ATP + DGDP ⇌ ADP + DGTP  (default)
   Genes: ndk [I6I72_10595]

25. Nucleoside triphosphate tripolyhydrolase, EC 3.1.5.1
   DGTP + H2O → Deoxyguanosine + Inorganic triphosphate  (default)
   Genes: I6I72_RS11030 [I6I72_11030]

26. Inosine hydrolase, EC 3.2.2.1, 3.2.2.2, 3.2.2.8
   H2O + Inosine → Hypoxanthine + D-Ribose  (default)
   Genes: uriH [I6I72_12820] or I6I72_RS00610 [I6I72_00610]

27. Hypoxanthine phosphoribosyltransferase (Hypoxanthine), EC 2.4.2.8
   Hypoxanthine + 5-Phospho-alpha-D-ribose 1-diphosphate → IMP + Diphosphate  (default)
   Genes: hpt [I6I72_09240] or I6I72_RS06735 [I6I72_06735]

28. Adenylosuccinate synthase, EC 6.3.4.4
   L-Aspartate + GTP + IMP → N6-(1,2-Dicarboxyethyl)-AMP + GDP + 2 H+ + Phosphate  (default)
   Genes: I6I72_RS09020 [I6I72_09020]

29. Adenylsuccinate lyase, EC 4.3.2.2
   N6-(1,2-Dicarboxyethyl)-AMP ⇌ AMP + Fumarate  (default)
   Genes: purB [I6I72_09505]

30. IMP dehydrogenase, EC 1.1.1.205
   H2O + IMP + Nicotinamide adenine dinucleotide → H+ + Nicotinamide adenine dinucleotide - reduced + Xanthosine 5'-phosphate  (default)
   Genes: I6I72_RS01060 [I6I72_01060] or (I6I72_RS04480 [I6I72_04480] and guaB [I6I72_04485])

31. GMP synthase, EC 6.3.5.2
   ATP + L-Glutamine + H2O + Xanthosine 5'-phosphate → AMP + L-Glutamate + GMP + 2 H+ + Diphosphate  (default)
   Genes: guaA [I6I72_04465]

32. Guanylate kinase (GMP:ATP), EC 2.7.4.8
   ATP + GMP ⇌ ADP + GDP  (default)
   Genes: gmk [I6I72_00815]

33. 5'-nucleotidase (GMP), EC 3.1.3.5
   GMP + H2O → Guanosine + Phosphate  (default)
   Genes: I6I72_RS11180 [I6I72_11180]

34. Ribosylpyrimidine nucleosidase, EC 3.2.2.1, 3.2.2.8
   Guanosine + H2O → Guanine + D-Ribose  (default)
   Genes: uriH [I6I72_12820]

35. Guanine phosphoribosyltransferase, EC 2.4.2.22, 2.4.2.7, 2.4.2.8
   Guanine + 5-Phospho-alpha-D-ribose 1-diphosphate → GMP + Diphosphate  (default)
   Genes: hpt [I6I72_09240] or I6I72_RS06735 [I6I72_06735]

36. Nucleoside-diphosphate kinase (ATP:GDP), EC 2.7.4.6
   ATP + GDP ⇌ ADP + GTP  (default)
   Genes: ndk [I6I72_10595]

37. Nucleoside-diphosphate kinase (ATP:UDP), EC 2.7.4.6
   ATP + UDP ⇌ ADP + UTP  (default)
   Genes: ndk [I6I72_10595]

38. CTP synthase  NH3, EC 6.3.4.2
   ATP + Ammonium + UTP → ADP + CTP + 2 H+ + Phosphate  (default)
   Genes: I6I72_RS11325 [I6I72_11325]

39. CTP synthase (glutamine), EC 6.3.4.2
   ATP + L-Glutamine + H2O + UTP → ADP + CTP + L-Glutamate + 2 H+ + Phosphate  (default)
   Genes: I6I72_RS11325 [I6I72_11325]

40. Nucleoside triphosphate pyrophosphorylase (utp), EC 3.6.1.8, 3.6.1.9
   H2O + UTP → H+ + Diphosphate + UMP  (default)
   Genes: I6I72_RS02270 [I6I72_02270] or I6I72_RS04000 [I6I72_04000]

41. 5'-nucleotidase (UMP), EC 3.1.3.5
   H2O + UMP → Phosphate + Uridine  (default)
   Genes: I6I72_RS07115 [I6I72_07115] or I6I72_RS11180 [I6I72_11180]

42. Uridine hydrolase, EC 3.2.2.3
   H2O + Uridine → D-Ribose + Uracil  (default)
   Genes: uriH [I6I72_12820]

43. Uracil phosphoribosyltransferase, EC 2.4.2.9
   5-Phospho-alpha-D-ribose 1-diphosphate + Uracil → Diphosphate + UMP  (default)
   Genes: pyrR [I6I72_00850] or upp [I6I72_04095]

44. UMP kinase, EC 2.7.4.14, 2.7.4.22, 2.7.4.4
   ATP + UMP ⇌ ADP + UDP  (default)
   Genes: panC [I6I72_10550] or (pyrH [I6I72_12195] and cmk [I6I72_00020])

45. Ribonucleoside triphosphate reductase  UTP, EC 1.17.4.2
   Reduced thioredoxin + UTP → DUTP + H2O + Oxidized thioredoxin  (default)
   Genes: nrdI [I6I72_09830] or I6I72_RS04915 [I6I72_04915]

46. 5'-nucleotidase (CMP), EC 3.1.3.5, 3.1.3.91
   CMP + H2O → Cytidine + Phosphate  (default)
   Genes: I6I72_RS11180 [I6I72_11180]

47. Cytidine hydrolase, EC 3.2.2.3, 3.2.2.8
   Cytidine + H2O → Cytosine + D-Ribose  (default)
   Genes: uriH [I6I72_12820]

48. Cytosine deaminase, EC 3.5.4.1
   Cytosine + H2O + H+ → Ammonium + Uracil  (default)
   Genes: I6I72_RS06385 [I6I72_06385]

49. 5'-nucleotidase (AMP), EC 3.1.3.5
   AMP + H2O → Adenosine + Phosphate  (default)
   Genes: I6I72_RS11180 [I6I72_11180]

50. Adenosine hydrolase, EC 3.2.2.1, 3.2.2.7, 3.2.2.8
   Adenosine + H2O → Adenine + D-Ribose  (default)
   Genes: uriH [I6I72_12820]

51. Adenine phosphoribosyltransferase, EC 2.4.2.7, 2.4.2.8
   Adenine + 5-Phospho-alpha-D-ribose 1-diphosphate → AMP + Diphosphate  (default)
   Genes: I6I72_RS13090 [I6I72_13090]

52. Nucleoside-triphosphatase (ATP), EC 3.6.1.15, 3.6.1.3, 3.6.1.5, 3.6.1.8, 3.6.3.1, 3.6.3.10, 3.6.3.11, 3.6.3.12, 3.6.3.14, 3.6.3.15, 3.6.3.16, 3.6.3.17, 3.6.3.18, 3.6.3.19, 3.6.3.2, 3.6.3.20, 3.6.3.21, 3.6.3.22, 3.6.3.23, 3.6.3.24, 3.6.3.25, 3.6.3.26, 3.6.3.27, 3.6.3.28, 3.6.3.29, 3.6.3.3, 3.6.3.30, 3.6.3.31, 3.6.3.32, 3.6.3.33, 3.6.3.34, 3.6.3.35, 3.6.3.36, 3.6.3.37, 3.6.3.38, 3.6.3.39, 3.6.3.4, 3.6.3.40, 3.6.3.41, 3.6.3.42, 3.6.3.43, 3.6.3.44, 3.6.3.46, 3.6.3.47, 3.6.3.48, 3.6.3.49, 3.6.3.5, 3.6.3.50, 3.6.3.51, 3.6.3.52, 3.6.3.53, 3.6.3.54, 3.6.3.6, 3.6.3.7, 3.6.3.8, 3.6.3.9, 3.6.4.1, 3.6.4.10, 3.6.4.11, 3.6.4.12, 3.6.4.13, 3.6.4.2, 3.6.4.3, 3.6.4.4, 3.6.4.5, 3.6.4.6, 3.6.4.7, 3.6.4.8, 3.6.4.9
   ATP + H2O → ADP + H+ + Phosphate  (default)
   Genes: dnaK [I6I72_08900] or rsgA [I6I72_03380]

53. Nucleoside-triphosphatase (ITP), EC 3.6.1.5
   H2O + ITP → H+ + IDP + Phosphate  (default)
   Genes: rsgA [I6I72_03380]

54. Nucleoside-triphosphatase (GTP), EC 3.6.1.15, 3.6.1.5, 3.6.5.1, 3.6.5.2, 3.6.5.3, 3.6.5.4, 3.6.5.5, 3.6.5.6
   GTP + H2O → GDP + H+ + Phosphate  (default)
   Genes: hflX [I6I72_12550] or selB [I6I72_01960] or I6I72_RS02040 [I6I72_02040] or ychF [I6I72_02065] or rsgA [I6I72_03380] or fusA [I6I72_04900] or (typA [I6I72_01925] and I6I72_RS02385 [I6I72_02385] and tuf [I6I72_04895])

55. Nucleoside triphosphate pyrophosphorylase (xtp), EC 3.6.1.-, 3.6.1.66
   H2O + XTP → H+ + Diphosphate + Xanthosine 5'-phosphate  (default)
   Genes: rdgB [I6I72_09915]

56. Nucleoside triphosphate pyrophosphorylase (gtp), EC 3.6.1.-, 3.6.1.8, 3.6.1.9
   GTP + H2O → GMP + H+ + Diphosphate  (default)
   Genes: I6I72_RS08785 [I6I72_08785] or I6I72_RS02270 [I6I72_02270]

57. Nucleoside triphosphate pyrophosphorylase (atp), EC 3.6.1.8, 3.6.1.9
   ATP + H2O → AMP + H+ + Diphosphate  (default)
   Genes: I6I72_RS02270 [I6I72_02270]

58. Nucleoside triphosphate pyrophosphorylase (itp), EC 3.6.1.-, 3.6.1.8, 3.6.1.9
   H2O + ITP → H+ + IMP + Diphosphate  (default)
   Genes: rdgB [I6I72_09915]

59. Ribonucleoside-diphosphate reductase (ADP), EC 1.17.4.1
   ADP + Reduced thioredoxin → DADP + H2O + Oxidized thioredoxin  (default)
   Genes: trxA [I6I72_07300] or trxA [I6I72_08225] or nrdI [I6I72_09830] or nrdF [I6I72_10490] or nrdI [I6I72_10500] or (nrdE [I6I72_09835] and nrdF [I6I72_09845]) or (nrdE [I6I72_09835] and nrdF [I6I72_10490])

60. Nucleoside-diphosphate kinase (ATP:dADP), EC 2.7.4.6
   ATP + DADP ⇌ ADP + DATP  (default)
   Genes: ndk [I6I72_10595]

61. Ribonucleoside-diphosphate reductase (GDP), EC 1.17.4.1
   GDP + Reduced thioredoxin → DGDP + H2O + Oxidized thioredoxin  (default)
   Genes: trxA [I6I72_07300] or trxA [I6I72_08225] or nrdI [I6I72_09830] or nrdI [I6I72_10500] or (nrdE [I6I72_09835] and nrdF [I6I72_09845]) or (nrdE [I6I72_09835] and nrdF [I6I72_10490])

62. Ribonucleoside-diphosphate reductase (UDP), EC 1.17.4.1
   Reduced thioredoxin + UDP → DUDP + H2O + Oxidized thioredoxin  (default)
   Genes: trxA [I6I72_07300] or trxA [I6I72_08225] or nrdI [I6I72_09830] or nrdF [I6I72_10490] or nrdI [I6I72_10500] or (nrdE [I6I72_09835] and nrdF [I6I72_09845]) or (nrdE [I6I72_09835] and nrdF [I6I72_10490])

63. Ribonucleoside triphosphate reductase  ATP, EC 1.17.4.2
   ATP + Reduced thioredoxin → DATP + H2O + Oxidized thioredoxin  (default)
   Genes: nrdI [I6I72_09830] or I6I72_RS04915 [I6I72_04915]

64. Ribonucleoside triphosphate reductase  GTP, EC 1.17.4.2
   GTP + Reduced thioredoxin → DGTP + H2O + Oxidized thioredoxin  (default)
   Genes: nrdI [I6I72_09830] or I6I72_RS04915 [I6I72_04915]

65. Xanthosine hydrolase, EC 3.2.2.1
   H2O + Xanthosine → D-Ribose + Xanthine  (default)
   Genes: uriH [I6I72_12820]

66. Xanthine phosphoribosyltransferase, EC 2.4.2.22, 2.4.2.8
   5-Phospho-alpha-D-ribose 1-diphosphate + Xanthine → Diphosphate + Xanthosine 5'-phosphate  (default)
   Genes: hpt [I6I72_09240] or I6I72_RS06735 [I6I72_06735]